Induction of secondary metabolism in Arabidopsis roots by ammonium nutrition
New Insights on Arabidopsis thaliana Root Adaption to Ammonium Nutrition by the Use of a Quantitative Proteomic Approach. Inmaculada Coleto, et al. Int J Mol Sci. 2019 Feb;20(4):814. PMC6412517, Figure 2

Induction of secondary metabolism in Arabidopsis roots by ammonium nutrition. Proteins with higher abundance in ammonium nutrition are highlighted in red bold text. Dotted arrows indicate non-detailed metabolic steps/transformations in a metabolic pathway. Abbreviations: 2-oxoglutarate (2-OG); acetyl-CoA acetyltransferase (ACCT); ATP-citrate lyase (ACL); chalcone synthase (CHS); dimethylallyl diphosphate (DMAPP); dimethylallyl phosphate (DMAP); farnesyl diphosphate (FPP); isopentenyl diphosphate (IPP); isopentenyl phosphate (IP); nudix hydrolase and a dipeptidyl peptidase III (NUDIX 3); mevalonate (MVA); oxalacetate (OAA); phosphoenolpyruvate (PEP); phosphomevalonate (MVAP).
